Organism: Mus musculus
Source: PhosphoSitePlus regulatory sites

Modified sites with a known effect (1):
- Y299 phosphorylation: SRAEDNIyIVEDRP_ | process: signaling pathway regulation | note: regulates TIM-1 downstream signaling | PMID 21513984

Protein: Havcr1 (hepatitis A virus cellular receptor 1)
Protein type: Membrane protein, integral
UniProt: Q5QNS5
